Reaction: O-[S-(3R-hydroxy-19Z,31Z-pentacontadienoylpantetheine)-4'-phosphoryl]-L-serine residue (MNXM11036) + NADP(+) (MNXM5) = O-[S-3-oxo-(19Z,31Z-pentacontadienoylpantetheine)-4'-phosphoryl]-L-serine residue (MNXM11037) + H(+) (MNXM1) + NADPH (MNXM738702)
Mass and charge balanced.
Compounds:
- O-[S-(3R-hydroxy-19Z,31Z-pentacontadienoylpantetheine)-4'-phosphoryl]-L-serine residue (MNXM11036; chebi:87913), C64H119N3O10PS*2, charge -1, SMILES [*]N[C@@H](COP(=O)([O-])OCC(C)(C)[C@@H](O)C(=O)NCCC(=O)NCCSC(=O)C[C@H](O)CCCCCCCCCCCCCCC/C=C\CCCCCCCCCC/C=C\CCCCCCCCCCCCCCCCCC)C([*])=O
- NADP(+) (MNXM5; chebi:58349), C21H25N7O17P3, charge -3, SMILES NC(=O)C1=CC=C[N+]([C@@H]2O[C@H](COP(=O)([O-])OP(=O)([O-])OC[C@H]3O[C@@H](N4C=NC5=C4N=CN=C5N)[C@H](OP(=O)([O-])[O-])[C@@H]3O)[C@@H](O)[C@H]2O)=C1
- O-[S-3-oxo-(19Z,31Z-pentacontadienoylpantetheine)-4'-phosphoryl]-L-serine residue (MNXM11037; chebi:87912), C64H117N3O10PS*2, charge -1, SMILES [*]N[C@@H](COP(=O)([O-])OCC(C)(C)[C@@H](O)C(=O)NCCC(=O)NCCSC(=O)CC(=O)CCCCCCCCCCCCCCC/C=C\CCCCCCCCCC/C=C\CCCCCCCCCCCCCCCCCC)C([*])=O
- H(+) (MNXM1; mnx:PROTON), H, charge 1, SMILES [H+]
- NADPH (MNXM738702; chebi:57783), C21H26N7O17P3, charge -4, SMILES NC(=O)C1=CN([C@@H]2O[C@H](COP(=O)([O-])OP(=O)([O-])OC[C@H]3O[C@@H](N4C=NC5=C4N=CN=C5N)[C@H](OP(=O)([O-])[O-])[C@@H]3O)[C@@H](O)[C@H]2O)C=CC1

The same reaction in each source database:
- MetaCyc: a cis,cis-delta19,31-3-hydroxyC50:2-[acp] + NADP+ <= a cis,cis-delta19,31-3-oxo-C50:2-[acp] + NADPH + H+
- ModelSEED: NADPH + H+ + a cis,cis-delta19,31-3-oxo-C50:2-[acp] = NADP + a cis,cis-delta19,31-3-hydroxyC50:2-[acp]

Names: cis,cis-delta19,31-3-oxo-C50:2-[acyl-carrier protein] reductase; RXN1G-951.c; RXN1G-951.d; RXN1G-951.m; RXN1G-951.n; 3-oxoacyl-[acyl-carrier-protein] reductase
EC numbers: 1.1.1.100 (3-oxoacyl-[acyl-carrier-protein] reductase); 1.1.1.M9
Source identifiers: MetaCyc RXN1G-951, ModelSEED rxn26723, ModelSEED rxn38663, ModelSEED rxn38664, ModelSEED rxn38665
MetaNetX MNXR123630
